MNXR193751: reaction in the MetaNetX namespace

Reaction: 2,2-dimethyl-3H-1-benzofuran-4,7-dione + a reduced two electron carrier = 4-hydroxycarbofuran phenol + Acceptor
Not balanced or not checked.
Compounds:
- 2,2-dimethyl-3H-1-benzofuran-4,7-dione (MNXM1559498; metacycM:CPD-24540), C10H10O3, charge 0, SMILES CC1(C)CC2=C(O1)C(=O)C=CC2=O
- a reduced two electron carrier (MNXM36; metacycM:Donor-H2), H4*, charge 0, SMILES [H][*]([H])([H])[H]
- 4-hydroxycarbofuran phenol (MNXM487093; metacycM:CPD-24215), C10H12O3, charge 0, SMILES CC1(C)CC2=C(O)C=CC(O)=C2O1
- Acceptor (MNXM8975; keggC:C00028)

The same reaction in each source database:
- MetaCyc RXN-22230: 4-hydroxycarbofuran phenol + an oxidized electron carrier => 2,2-dimethyl-3H-1-benzofuran-4,7-dione + a reduced two electron carrier
